Transcription factor: ARID4B (AT-rich interaction domain 4B)
Species: Homo sapiens
Database: CollecTRI
Content: signed transcription factor to target gene interactions collected from curated and text-mined resources

Activated targets (1):
- ALB (albumin): GEREDB; PMID 16206505

Repressed targets (11):
- ACTG2 (actin gamma 2, smooth muscle): GEREDB; PMID 19906067
- AKT1 (AKT serine/threonine kinase 1): GEREDB; PMID 19366832
- GSK3B (glycogen synthase kinase 3 beta): GEREDB; PMID 19366832
- HOXB3 (homeobox B3): GEREDB; PMID 18728284
- HOXB5 (homeobox B5): GEREDB; PMID 18728284
- HOXB6 (homeobox B6): GEREDB; PMID 18728284
- HOXB8 (homeobox B8): GEREDB; PMID 18728284
- IGF1 (insulin like growth factor 1): GEREDB; PMID 19906067
- IGF1R (insulin like growth factor 1 receptor): GEREDB; PMID 19366832, 19906067
- IGF2 (insulin like growth factor 2): GEREDB; PMID 19906067
- PTGS2 (prostaglandin-endoperoxide synthase 2): GEREDB; PMID 19366832
